Relations of Homo sapiens PHLDB3 in Comparative Toxicogenomics Database, through Pathway Commons
Pathway Commons computed the links between genes from records about chemicals. Many just mean that two genes share a chemical or a treatment in the cited papers.

PHLDB3 has its expression controlled by INS [PMID 28628672].
PHLDB3 has its state changed by AQP7 [PMID 11972053, 32406909]; AQP9 [PMID 11972053, 19341753, 32406909]; AS3MT [PMID 28537708, 32406909]; CTSL [PMID 23968587, 32406909]; GSTO1 [PMID 16930657, 32406909]; PNP [PMID 12928150, 19248796, 32406909]; SLCO1B1 [PMID 16479312, 32406909].
PHLDB3 is affected by 3-isobutyl-1-methyl-7H-xanthine [PMID 28628672]; Aflatoxin B2 alpha [PMID 30157460]; FR900359 [PMID 37730182]; Lactic Acid [PMID 30851411]; N(alpha)-methyl-L-tryptophan [PMID 31054353]; N-methyl-4-phenylpyridinium [PMID 24810058]; aflatoxin B1 [PMID 21641981, 22100608, 30157460]; aristolochic acid A [PMID 33212167]; arsenite(3-) [PMID 32406909]; benzo[a]pyrene diol epoxide I [PMID 20382639]; benzo[e]pyrene [PMID 30157460]; bisphenol A [PMID 31601247]; bisphenol F [PMID 28628672]; caffeine [PMID 35688186]; dexamethasone [PMID 28628672]; entinostat [PMID 27188386]; ethyl methanesulfonate [PMID 23649840]; formaldehyde [PMID 23649840]; fulvestrant [PMID 31601247]; indometacin [PMID 28628672]; methapyrilene [PMID 30157460]; methyl methanesulfonate [PMID 23649840]; niclosamide [PMID 36318118]; rotenone [PMID 32178731]; sunitinib [PMID 31533062].
PHLDB3 is affected by thimerosal [PMID 27188386].
PHLDB3 is in a complex with G3BP1.